Proanthocyanidin biosynthesis from flavanols

Organism: Oryza sativa
Source: Plant Reactome R-OSA-1119471; GO: proanthocyanidin biosynthetic process (GO:0010023)

Part of: Secondary metabolism

proanthocyanidin biosynthesis from flavanols: Proanthocyanidin is a condensed tannin/ polymeric flavonol
Developed by Gramene.org

Steps in order:

1. leucopelargonidin+NADPH->afzelechin+NADP++H2O
Leucopelargonidin is converted into afzelechin by enzymatic activity of lucoanthocyanidin reductase.
Inputs: leucopelargonidin + NADPH + H+
Outputs: afzelechin + NADP+ + H2O
Compartment: cytosol
Enzyme or catalyst: Leucoanthocyanidin reductase, leucoanthocyanidin reductase activity (EC 1.17.1.3)
Where:
  leucopelargonidin = cis-3,4-leucopelargonidin
  Leucoanthocyanidin reductase = any of isoflavone reductase, putative ( LOC_Os01g01660.1 ) (Os01g0106400), isoflavone reductase, putative ( LOC_Os06g27770.1) (LOC4341019), isoflavone reductase, putative (LOC_Os01g01650.1) (Os01g0106300)
Next: step 3

2. leucocyanidin+NADPH->2,3-trans-catechin+NADP++H2O
Leucocyanidin is converted into 2,3-trans-catechin by enzymatic activity of lucoanthocyanidin reductase.
Inputs: leucocyanidin + NADPH + H+
Outputs: 2,3-trans-catechin + NADP+ + H2O
Compartment: cytosol
Enzyme or catalyst: Leucoanthocyanidin reductase, leucoanthocyanidin reductase activity (EC 1.17.1.3)
Where:
  2,3-trans-catechin = (+)-catechin
Next: step 3

3. afzelechin+2,3-trans-catechin->2,3-cis-proanthocyanidin
Inputs: afzelechin + 2,3-trans-catechin
Outputs: 2,3-cis-proanthocyanidin
Compartment: cytosol

Genes (3): LOC4341019, Os01g0106300, Os01g0106400